RALBP1
Organism: Homo sapiens

Complexes listed under this subunit:
1. RALB x2, RALBP1 x2 [PDB; PDB:6zrn, PDB:6zqt, PDB:2kwi]